# Styramate (INN)
KEGG drug D07274

[Properties]
- Formula: C9H11NO3
- Exact mass: 181.0739
- Mol weight: 181.19

[Efficacy]
- Muscle relaxant

[Class]
- Musculo-skeletal system agent
- DG02029  Muscle relaxant
- DG01974  Centrally acting muscle relaxant
- DG01973  Carbamate muscle relaxant

[Classification]
- Anatomical Therapeutic Chemical (ATC) classification > M MUSCULO-SKELETAL SYSTEM > M03 MUSCLE RELAXANTS > M03B MUSCLE RELAXANTS, CENTRALLY ACTING AGENTS > M03BA Carbamic acid esters > M03BA04 Styramate
- Drug groups > Musculo-skeletal system agent > DG02029  Muscle relaxant > DG01974  Centrally acting muscle relaxant > DG01973  Carbamate muscle relaxant

[Comment]
- Carbamate derivative
- ATC code: M03BA04

[Cross-references]
- CAS: 94-35-9
- PubChem: 51091612
- LigandBox: D07274
- J-GLOBAL: J34.800G
